CUBN (cubilin (intrinsic factor-cobalamin receptor))
Signalling relations curated in SPIKE. Organism: Homo sapiens.

- Interacts with: LRP2 (IP) [PMID 16713569]